GATA1: innate immunity interactions
Curated in InnateDB. Organism: Homo sapiens.

- CCR3 interacts with GATA1 (physical association; CCR3 dna). chromatin immunoprecipitation assay, lymphocyte, chronic myeloid leukemia cell line, PMID 23636060
- CEBPE interacts with GATA1 (physical association). coimmunoprecipitation, eosinophil, acute myeloid leukemia cell line, PMID 12202480; affinity chromatography technology, PMID 12202480
- CLDN5 interacts with GATA1 (physical association; CLDN5 dna). chromatin immunoprecipitation assay, epithelial cell, neuroblastoma cell line, PMID 24318462
- GATA1 interacts with FCER1A (physical association). chromatin immunoprecipitation assay, mast cell, leukemia cell line, PMID 24639354
- GATA1 interacts with FCER1A (physical association; FCER1A dna). chromatin immunoprecipitation assay, mast cell, peripheral blood, PMID 24639354
- GATA1 interacts with GATA2 (physical association; GATA2 dna). chromatin immunoprecipitation assay, lymphocyte, chronic myeloid leukemia cell line, PMID 28216155
- GATA1 interacts with MS4A2 (physical association). chromatin immunoprecipitation assay, mast cell, leukemia cell line, PMID 24639354
- GATA1 interacts with SLC4A1 (physical association; SLC4A1 dna). chromatin immunoprecipitation assay, lymphocyte, chronic myeloid leukemia cell line, PMID 28216155
- GATA1 interacts with SPI1 (physical association; SPI1 dna). chromatin immunoprecipitation assay, lymphocyte, chronic myeloid leukemia cell line, PMID 28216155
- IL2RA interacts with GATA1 (physical association). electrophoretic mobility supershift assay, leukocyte, peripheral blood, PMID 8896456
- OCLN interacts with GATA1 (physical association; OCLN dna). chromatin immunoprecipitation assay, epithelial cell, neuroblastoma cell line, PMID 24318462
- PRG2 interacts with GATA1 (physical association; PRG2 dna). unspecified method, PMID 9558404; electrophoretic mobility supershift assay, eosinophil, acute myeloid leukemia cell line, PMID 12202480
- Phosphorylation of GATA1 by AKT1 (phosphorylation reaction; AKT1 as enzyme, GATA1 as enzyme target). protein kinase assay, megakaryocytic leukemia cell line, PMID 16107690
- SPI1 interacts with GATA1 (physical association). anti bait coimmunoprecipitation, lymphocyte, chronic myeloid leukemia cell line, PMID 10411939; affinity chromatography technology, PMID 12202480
- TIMP1 interacts with GATA1 (physical association; TIMP1 dna). chromatin immunoprecipitation array, megakaryocytic leukemia cell line, PMID 16107690
- TJP1 interacts with GATA1 (physical association; TJP1 dna). chromatin immunoprecipitation assay, epithelial cell, neuroblastoma cell line, PMID 24318462